acetaldehyde biosynthesis II

Organisms with evidence: Populus trichocarpa, Populus deltoides
Source: PlantCyc 17.0

Identifier: PWY-6330
Pathway class: Acetaldehyde Biosynthesis; Phytoalexin Biosynthesis
Expected taxonomic range: Viridiplantae
References: PMID 19698964, 16666209, 16665586, 19538397

Summary:
Acetaldehyde is one of the products that are released by plants into the atmosphere. This compound is reactive and of immense interest to atmospheric chemists, who are not able to account for large amounts of biogenic acetaldehyde [PMID 19538397]. Two models that explain the biosynthesis of acetaldehyde have been proposed. According to the model depicted here, which is related to light-dark transition, acetaldehyde is produced as a correction for imbalance in the cytosolic and mitochondrial pyruvate concentrations. This pathway premises on the hypothesis that the acetaldehyde is synthesized in the leaf itself by the action of tissue localized pyruvate decarboxylase, which is usually present in the leaf veins and petioles [PMID 19698964]. This pathway is similar to the (pyruvate dehydrogenase) PDH-bypass pathway for acetaldehyde that has been studied in the context of pollen development.

Reactions in order:
1. H+ + pyruvate => acetaldehyde + CO2 (EC 4.1.1.1; RXN-6161)
   enzyme: pyruvate decarboxylase [Zea mays], gene not recorded. Note: A pyruvate decarboxylase (PDC), catalyzing the decarboxylation of pyruvate to acetaldehyde, was isolated from roots of anaerobically treated maize seedlings. Under anaerobic conditions, the activity of this enzyme is greatly enhanced. The cytoplasmic pH is thought to regulate PDC activity: under aerobically metabolizing tissue the cytoplasmic pH renders PDC inactive; the pH of anaerobically metabolizing tissues is significantly lower and allows PDC function. Moreover, root PDC is cooperative with respect to pyruvate at physiological (anaerobic) cytoplasmic pH of 6.6, with a Hill coefficient increasing with decreasing pyruvate concentrations. This cooperative binding decreases as pH decreases rendering the enzyme less dependent upon pyruvate for activation. Potassium was shown to act as competitive inhibitor of root PDC but not phosphate.
   enzyme: pyruvate decarboxylase [Pisum sativum], encoded by PDC1; evidence: PMID 8647075. Note: A cDNA clone was isolated from anaerobically treated roots of Pisum sativum. The enzymes were also purified from one day old imbibed seeds. The cDNA was cloned in E.coli and functionally characterized.
   enzyme: pyruvate decarboxylase [Populus trichocarpa], gene not recorded; evidence: PMID 16665586. Note: ** Please note that this enzyme was characterized from Populus deltoides. An enzyme with pyruvate decarboxylase (PDC) actvity was purified from leaf veins of Populus deltoides. The enzyme was purified by ammonium sulfate precipitation and phenyl sepharose chromatography. The activity of PDC was highly localized to the viens, followed by the petioles. The PDC has a high affinity for pyruvate and rapidly decarboxylates it to acetaldehyde and CO2. The purified PDC also decarboxylates 2-ketobutyric acid.

Genes (1): PDC1
